This figure summarizes the various mechanisms by which obesity is associated with asthma
Pediatric obesity-related asthma: a prototype of pediatric severe non-T2 asthma. Deepa Rastogi. Pediatr Pulmonol. ;55(3):809-817. PMC7694442, F1

This figure summarizes the various mechanisms by which obesity is associated with asthma. 1) Obesity shares genetic influences with asthma and is also associated with DNA hypomethylation of promoters of genes associated with non-T2 immune responses. 2) Obesity causes immune dysregulation with higher Th1/Th2 ratio or Th1 polarization and increased activation of monocytes with more patrolling and fewer classical monocytes in systemic circulation. 3) Th1 polarization and monocyte activation are inversely associated with pulmonary function deficits found in obese children with asthma. 4) Whether obesity-mediated immune dysregulation links with pulmonary function through increased airway smooth muscle contractility is not known. 5) Although the mechanisms that underlie Th1 polarization and monocyte activation are not well understood (dashed arrows), upregulation of genes in CDC42 pathway have been reported; CDC42 causes preferential differentiation of naïve Th cells to Th1 cells and cytokine production and exocytosis. 6) Insulin resistance and dyslipidemia are the most common obesity-mediated metabolic abnormalities. Insulin resistance is directly associated and HDL is inversely associated with 7) pulmonary function deficits and 8) Th1 polarization found in obese children with asthma. Insulin resistance mediates the association of Th1 polarization with pulmonary function deficits. 9) Micronutrients are associated with pulmonary function deficits in obese children with asthma; while carotenoids and 25-hydroxy cholecalciferol are protective, n-6/n-3 polyunsaturated fatty acid (PUFA) ratio is associated with lower pulmonary function. Carotenoids are also protective against insulin resistance and dyslipidemia. 10) Together, these mechanisms are associated with pulmonary function deficits associated with obesity-related asthma.
